Reaction: P1,P3-Bis(5'-adenosyl) triphosphate + dATP <-> Diphosphate + ApppA2'p5'A (SABIO-RK)

Homo sapiens: 2'-5' oligoadenylate synthase (EC 2.7.7.84).
  - P1,P3-Bis(5'-adenosyl) triphosphate + dATP => Diphosphate + ApppA2'p5'A; rate law Michaelis-Menten; recombinant; pH 7, 30 °C; Vmax 0.00048 M, Km(P1,P3-Bis(5'-adenosyl) triphosphate) 0.00075 M, concentration(dATP) 0.005 M, concentration(P1,P3-Bis(5'-adenosyl) triphosphate) 0 to 0.004 M, kcat 2 s^-1, concentration(unknown compound) 0.002 mg/ml